MNXR112164: 2-(3'-methylthio)heptylmalate hydroxymutase

Reaction: 2-(7'-Methylthio)heptylmalic acid = 3-(7'-Methylthio)heptylmalic acid
Mass and charge balanced.
Compounds:
- 2-(7'-Methylthio)heptylmalic acid (MNXM5450; chebi:80975), C12H22O5S, charge 0, SMILES CSCCCCCCCC(O)(CC(=O)O)C(=O)O
- 3-(7'-Methylthio)heptylmalic acid (MNXM5508; chebi:80976), C12H22O5S, charge 0, SMILES CSCCCCCCCC(C(=O)O)C(O)C(=O)O
EC numbers: 4.2.1.170 (2-(omega-methylthio)alkylmalate dehydratase); 5.4.4.-

The same reaction in each source database:
- KEGG R08645 (2-(3'-methylthio)heptylmalate hydroxymutase): 2-(7'-Methylthio)heptylmalic acid <=> 3-(7'-Methylthio)heptylmalic acid
- MetaCyc RXNQT-4176: 2-[(7'-methylsulfanyl)heptyl]malate => 3-[(7'-methylsulfanyl)heptyl]malate
- ModelSEED rxn14156 (2-(3'-methylthio)heptylmalate hydroxymutase; R08645): 2-(7'-Methylthio)heptylmalate = 3-(7'-Methylthio)heptylmalate
